Organism: Shewanella pealeana (strain ATCC 700345 / ANG-SQ1)

Sub-pathway: succinate from succinyl-CoA (ligase route)
Step 1 of 1: Succinate--CoA ligase [ADP-forming] subunit beta, gene sucC (Spea_1790), UniProt A8H3H6, EC 6.2.1.5
  succinyl-CoA + ADP + phosphate => succinate + ATP + CoA [RHEA:17661]
  succinyl-CoA + GDP + phosphate => GTP + succinate + CoA [RHEA:22120]
  Cofactors: Mg(2+)
  Evidence for the pathway: by sequence model

Pathway: tricarboxylic acid cycle (carbohydrate metabolism) in Shewanella pealeana (strain ATCC 700345 / ANG-SQ1).
